Pathway figure: Fucoidan (Undaria pinnatifida)/Polydopamine Composite-Modified Surface Promotes Osteogenic Potential of Periodontal Ligament Stem Cells
Paper: Fucoidan (Undaria pinnatifida)/Polydopamine Composite-Modified Surface Promotes Osteogenic Potential of Periodontal Ligament Stem Cells. Kyu Hwan Kwack, et al. Mar Drugs. 2022 Mar;20(3):181. PMC8953107, F5
Automatic matches of the figure's words to Homo sapiens gene names (unchecked): LAT, OTP, BAD, CAD, SUN2

Caption: KEGG pathway analysis: Rap1 signaling pathway.
